MNXR170594: reaction in the MetaNetX namespace

Reaction: apo-[aequorin]--coelenterazine (MNXM1090969) + O2 (MNXM735438) = [aequorin] (MNXM1090970)
Not balanced or not checked.
Compounds:
- apo-[aequorin]--coelenterazine (MNXM1090969; rheaG:14803)
- O2 (MNXM735438; chebi:15379), O2, charge 0, SMILES O=O
- [aequorin] (MNXM1090970; rheaG:14804)

The same reaction in each source database:
- Rhea 55880: apo-[aequorin]--coelenterazine + O2 = [aequorin]
